6 reactions in ModelSEED biochemistry, ordered through shared intermediates.

1. UDP-glucose + Apigenin => UDP + H+ + Cosmetin
  UDPglucose:5,7,3',4'-tetrahydroxyflavone 7-O-beta-D-glucosyltransferase, rxn02551; EC 2.4.1.81; dG'0 -17.6 +/- 0.5 kcal/mol (eQuilibrator)
2. UDP-apiose + Cosmetin <=> UDP + Apiin
  UDP-apiose:apigenin 7-O-beta-D-glucoside 2''-O-beta-D-apiofuranosyltransferase, rxn03120; EC 2.4.2.25
3. Apigenin + UDP-GLUCOSE => UDP + H+ + Cosmetin
  RXN-5021.c, rxn24033; EC 2.4.1.81; dG'0 -18.2 +/- 0.4 kcal/mol (eQuilibrator)
4. Malonyl-CoA + Cosmetin <=> CoA + Apigenin 7-(6''-malonylglucoside)
  malonyl-CoA:flavone-7-O-beta-D-glucoside 6''-O-malonyltransferase, rxn04636; EC 2.3.1.115; dG'0 -0.6 +/- 0.6 kcal/mol (eQuilibrator)
5. UDP-L-rhamnose + Cosmetin <=> UDP + H+ + Rhoifolin
  UDP-L-rhamnose:apigenin 7-O-beta-D-glucoside 2''-O-beta-L-rhamnosyltransferase, rxn04641; EC 2.4.1.236; dG'0 -2.7 +/- 0.5 kcal/mol (eQuilibrator)
6. UDP-glucose + Cosmetin <=> UDP + H+ + apigenin-7-O-gentiobioside
  unnamed reaction, rxn44786; dG'0 -3.0 +/- 0.6 kcal/mol (eQuilibrator)

These steps belong to the MetaCyc pathway apigenin glycosides biosynthesis.
Classes: Flavone Biosynthesis; Flavonoid Biosynthesis; Phenylpropanoid Derivative Biosynthesis; Secondary Metabolite Biosynthesis